NR4A2-driven PNI in HNSCC and PDAC
NR4A2 induces perineural invasion in head and neck squamous cell carcinoma and pancreatic ductal adenocarcinoma via CXCL5/CXCR2 signaling axis. Sanjib Chaudhary, et al. Cancer Lett. 2026 Mar 31;641(NA). PMC13202600, F8

This study reveals that NR4A2 may be a critical factor for perineural invasion and tumor progression. NR4A2 regulates the chemokine CXCL5, which communicates with neuronal cells via CXCR2 receptor to promote neurite outgrowth through Rac1 and pAKT (S473) pathways. Targeting the NR4A2/CXCL5/CXCR2 axis could prevent the perineural invasion and tumor progression

Candidate Homo sapiens genes, from OCR of the figure and alias matching: RAC1, CXCR2, NR4A2, CXCL5
